Illustration of Beta-carotene synthesis pathway in E
Type IIs restriction based combinatory modulation technique for metabolic pathway optimization. Lijun Ye, et al. Microb Cell Fact. 2017;16:47. PMC5353881, Fig. 1

Illustration of β-carotene synthesis pathway in E. coli DXS37-IDI46 (pACYC184-AL-mva). This route involved β-carotene synthesis module, MEP module and MVA module. MVA Genes modulated with TRCM were underlined. G-3-P glyceraldehyde-3-phosphate, DXP 1-deoxy-d-xylulose-5-phosphate, MEP 2C-methyl-d-erythritol-4-phosphate, CDP-ME 4-diphospho-cytidyl-2C-methyl-d-erythritol, CDP-MEP 4-diphosphocytidyl-2C-methyl-d-erythritol-2-phosphate, MEC 2C-methyl-d-erythritol-2,4-cyclodiphosphate, HMBPP 1-hydroxy-2-methyl-2-(E)-butenyl-4-diphosphate, HMG-CoA 3-hydroxy-3-methyl-glutaryl-coenzyme A, MVA mevalonate, MVA-5-P mevalonate-5-phosphate, MVA-5-PP mevalonate-5-diphosphate, IPP isopentenyl diphosphate, DMAPP dimethylallyl diphosphate, GPP geranyl diphosphate, FPP farnesyl diphosphate, GGPP geranylgeranyl diphosphate

Possible Homo sapiens genes, matched automatically to the figure's text: CCL28, MATN1, SLC25A1, WDTC1
